Left side:
- sulfate (outside): CHEBI:16189; formula O4S, charge -2; SMILES O=S(=O)([O-])[O-]
- phosphate [hydrogenphosphate] (inside): CHEBI:43474; formula HO4P, charge -2; SMILES O=P([O-])([O-])O
Right side:
- sulfate (inside): CHEBI:16189; formula O4S, charge -2; SMILES O=S(=O)([O-])[O-]
- phosphate [hydrogenphosphate] (outside): CHEBI:43474; formula HO4P, charge -2; SMILES O=P([O-])([O-])O
Reaction SMILES (left to right): O=S(=O)([O-])[O-].O=P([O-])([O-])O>>O=S(=O)([O-])[O-].O=P([O-])([O-])O
Status: approved, transport across a membrane, chemically balanced.

Enzymes curated in Swiss-Prot (12 proteins, 7 organisms):
- Caenorhabditis elegans: slc-25a10, Mitochondrial dicarboxylate carrier (G5EE96; experimental; PMID:9733776)
- Homo sapiens (Human): SLC25A14, Brain mitochondrial carrier protein 1 (O95258; experimental; PMID:31356773); SLC25A30, Kidney mitochondrial carrier protein 1 (Q5SVS4; experimental; PMID:31356773); SLC25A10, Mitochondrial dicarboxylate carrier (Q9UBX3; by similarity)
- Rattus norvegicus (Rat): Slc25a10, Mitochondrial dicarboxylate carrier (O89035; experimental; PMID:3355813, PMID:9733776); Slc25a30, Kidney mitochondrial carrier protein 1 (Q5PQM9; by similarity)
- Macaca fascicularis (Crab-eating macaque) (Cynomolgus monkey): SLC25A30, Kidney mitochondrial carrier protein 1 (Q8HXE3; by similarity)
- Mus musculus (Mouse): Slc25a30, Kidney mitochondrial carrier protein 1 (Q9CR58; by similarity); Slc25a10, Mitochondrial dicarboxylate carrier (Q9QZD8; by similarity); Slc25a14, Brain mitochondrial carrier protein 1 (Q9Z2B2; by similarity)
- Xenopus laevis (African clawed frog): slc25a30, Kidney mitochondrial carrier protein 1 (Q6GQ22; by similarity)
- Xenopus tropicalis (Western clawed frog) (Silurana tropicalis): slc25a30, Kidney mitochondrial carrier protein 1 (Q5XGI1; by similarity)

Literature: PMID:3355813, PMID:31356773

These participants make up RHEA:71631: sulfate(out) + phosphate(in) = sulfate(in) + phosphate(out)
